Biochemistry of hydrogen production in Synechocystis PCC 6803 by direct biophotolysis
Cyanobacterial Hydrogenases and Hydrogen Metabolism Revisited: Recent Progress and Future Prospects. Namita Khanna, et al. Int J Mol Sci. 2015 May;16(5):10537-10561. PMC4463661, F1

Biochemistry of hydrogen production in Synechocystis PCC 6803 by direct biophotolysis. In this pathway the reducing equivalents are obtained directly from the splitting of water at PSII. The electrons are transferred into the photosynthetic electron transport chain through a series of transport molecules including plastoquinone (PQ), cytochromeb6F (Cyt b6f) and plastocyanin (PC), and move through photosystem I (PSI) to reduce ferredoxin (Fdx) which goes on to reduce NADP+ to NADPH via the enzyme ferredoxin NADP+ reductase (FNR). At the same, time the reduced ferredoxin also has the capacity to directly donate the electrons to the Hox hydrogenase indicated by the highlighted arrow. Under the present conditions hydrogenase can compete with the Calvin cycle for hydrogen production till it is inactivated due to the evolution of oxygen at PSII. The dotted arrow speculates NADPH as another possible electron donor to the hydrogenase. The dotted double-headed arrow under TH suggests a hypothetical conversion of NADPH into NADH and vice versa. Abbreviations: OPP: Oxidative Pentose Phosphate pathway; TH: transhydrogenase; ATP: adenosine triphosphate; ADP: adenosine diphosphate.

Automatic matches of the figure's words to Homo sapiens gene names (unchecked): TH, MT-CYB, SI, PC
